Organism: Methylotuvimicrobium alcaliphilum (strain DSM 19304 / NCIMB 14124 / VKM B-2133 / 20Z) (Methylomicrobium alcaliphilum)

Sub-pathway: D-glyceraldehyde 3-phosphate and glycerone phosphate from D-glucose
Step 3 of 4: Pyrophosphate--fructose 6-phosphate 1-phosphotransferase, gene pfp (MEALZ_3302), UniProt G4STG9, EC 2.7.1.90
  beta-D-fructose 6-phosphate + diphosphate = beta-D-fructose 1,6-bisphosphate + phosphate + H(+) [RHEA:13613] PMID:20868748
  Cofactors: Mg(2+)
  Regulation: Non-allosteric.
  Location: Cytoplasm
  Evidence for the pathway: by sequence model

Pathway: glycolysis (carbohydrate degradation) in Methylotuvimicrobium alcaliphilum (strain DSM 19304 / NCIMB 14124 / VKM B-2133 / 20Z) (Methylomicrobium alcaliphilum).
